iCN718: PHE transport
Organism: Acinetobacter baumannii AYE
2 reactions and 4 genes.

1. L-phenylalanine transport via diffusion (extracellular to cytosol) (PHEtec)
   L-Phenylalanine [extracellular space] → L-Phenylalanine [cytosol]

2. L phenylalanine reversible transport via proton symport (PHEt2r)
   H+ [extracellular space] + L-Phenylalanine [extracellular space] → H+ [cytosol] + L-Phenylalanine [cytosol]
   Genes: ABAYE_RS08335 and (ABAYE_RS05610 or ABAYE_RS00900 or ABAYE_RS04155)